Pathway: pyruvate fermentation to lactate
Organism: Bifidobacterium longum (strain NCC 2705)

Class: Fermentation

Sub-pathway: (S)-lactate from pyruvate
Step 1 of 1: L-lactate dehydrogenase 1, gene ldh1 (BL0710), UniProt P59050, EC 1.1.1.27
  (S)-lactate + NAD(+) = pyruvate + NADH + H(+) [RHEA:23444]
  Location: Cytoplasm
  Evidence for the pathway: by sequence model
Step 1 of 1: L-lactate dehydrogenase 2, gene ldh2 (BL1308), UniProt P0CW93, EC 1.1.1.27
  (S)-lactate + NAD(+) = pyruvate + NADH + H(+) [RHEA:23444]
  Regulation: Allosterically activated by fructose 1,6-bisphosphate (FBP).
  Location: Cytoplasm
  Function: Catalyzes the conversion of lactate to pyruvate.
  Evidence for the pathway: by sequence model
